Organism: Mycolicibacterium paratuberculosis (strain ATCC BAA-968 / K-10) (Mycobacterium paratuberculosis)

Member: 3-(3-hydroxy-phenyl)propionate/3-hydroxycinnamic acid hydroxylase, gene mhpA (MAP_0694), UniProt Q742Z1, EC 1.14.13.127
  3-(3-hydroxyphenyl)propanoate + NADH + O2 + H(+) = 3-(2,3-dihydroxyphenyl)propanoate + NAD(+) + H2O [RHEA:24785]
  (2E)-3-(3-hydroxyphenyl)prop-2-enoate + NADH + O2 + H(+) = (2E)-3-(2,3-dihydroxyphenyl)prop-2-enoate + NAD(+) + H2O [RHEA:27846]
  Cofactors: FAD
  Function: Catalyzes the insertion of one atom of molecular oxygen into position 2 of the phenyl ring of 3-(3-hydroxyphenyl)propionate (3-HPP) and hydroxycinnamic acid (3HCI).
  Evidence for the pathway: by sequence model
Member: 2,3-dihydroxyphenylpropionate/2,3-dihydroxicinnamic acid 1,2-dioxygenase, gene mhpB (MAP_0695), UniProt Q742Z0, EC 1.13.11.16
  3-(2,3-dihydroxyphenyl)propanoate + O2 = (2Z,4E)-2-hydroxy-6-oxonona-2,4-dienedioate + H(+) [RHEA:23840]
  (2E)-3-(2,3-dihydroxyphenyl)prop-2-enoate + O2 = (2Z,4E,7E)-2-hydroxy-6-oxonona-2,4,7-trienedioate + H(+) [RHEA:25054]
  Cofactors: Fe(2+)
  Function: Catalyzes the non-heme iron(II)-dependent oxidative cleavage of 2,3-dihydroxyphenylpropionic acid and 2,3-dihydroxicinnamic acid into 2-hydroxy-6-ketononadienedioate and 2-hydroxy-6-ketononatrienedioate, respectively.
  Evidence for the pathway: by sequence model

Pathway: 3-phenylpropanoate degradation (aromatic compound metabolism) in Mycolicibacterium paratuberculosis (strain ATCC BAA-968 / K-10) (Mycobacterium paratuberculosis).
